# interleukin 11 (IL11)
Organism: Homo sapiens

Receptors in cell-cell communication lists:
IL11RA (Interleukin-11 receptor subunit alpha): listed by Kirouac 2010